Drug: Vinzolidine sulfate (USAN)
KEGG drug D06309

Properties:
Formula: C48H58ClN5O9. H2SO4
Exact mass: 981.3597
Mol weight: 982.53

Efficacy:
Antineoplastic, Tubulin polymerization inhibitor

Pathways of the targets:
Gap junction (hsa04540)

Class:
Antineoplastic
DG01965  Vinca alkaloid antineoplastic

Classification:
Drug groups > Antineoplastic > DG01965  Vinca alkaloid antineoplastic
Target-based classification of drugs > Not elsewhere classified > Cellular process > Cytoskeleton > TUBB

Comment:
Vinca alkaloid, semisynthetic

Cross-references:
CAS: 67699-41-6
PubChem: 47207966
LigandBox: D06309
